Organism: Homo sapiens

Regulation collected from pathway and interaction resources:
1. Signalling regulators without a cited paper, each activates [this complex]: PTK2, SRC [KEGG-MEDICUS]

Intercellular roles and location: intracellular, intracellular intercellular related

Target: BCAR1+CRK
Identifier: complex of P46108_P56945